Glycogen Synthase Kinase 3B Modulates the Inflammatory Response Activated by Bacteria, Viruses, and Parasites
Glycogen Synthase Kinase 3β Modulates the Inflammatory Response Activated by Bacteria, Viruses, and Parasites. Ricarda Cortés-Vieyra, et al. Front Immunol. 2021;12:675751. PMC8129516, F1

GSK3β transcriptionally regulates pro- and anti-inflammatory responses. (1). All TLR and TNFR1-associated intracellular signaling promote transcriptional activation of NF-κB. (2a-c) Wnt3/5/Dvl2/Akt signaling also promotes activation of NF-κB. (3) The active state of phosphorylated GSK3β at Tyr216(GSK3β pTyr216) promotes the activation of NF-κB and at the same time it promotes the inhibition of AP1, CREB, STAT1/3, Nrf2, and β-catenin, leading to proinflammatory cytokines production. (4a, b) During viral infection, TLR3/TRIF/GSK3β signaling pathway positively regulates both pro-inflammatory cytokines and IFN-β production through NF-κB and AP-1 activation and IRF3 activation, respectively. (5a, b) Activation of the canonical Wnt signaling pathway enhances activation of GSK3β, thus influencing β-catenin degradation and NF-κB activation (6). Overexpression of GSK3β inhibits NF-κB transcriptional activity. (7) Upon the activation of TLR (2, 4, 5, or 9)/MyD88/PI3K/Akt signaling, GSK3β is inhibited by phosphorylation at Ser9 (pSer9), leading to an anti-inflammatory response. GSK3β is also phosphoinhibited by S6K, PKA/C, and Dvl3 proteins. (8) TNF induces an increase in the nuclear expression of GSK3β and GSK3β promotes anti-inflammatory responses by mediating expression of the signaling inhibitors that terminate TLR4-induced NF-κB signaling, and by suppressing chromatin remodeling. Lines in red denote a proinflammatory response, while lines in blue denote an anti-inflammatory response. AP-1, activator protein 1; IRF3, interferon regulatory factor 3; CREB, cAMP-response element binding protein; NF-κB, nuclear factor kappa-light-chain-enhancer of activated B cells; Nrf2, nuclear factor erythroid 2-related factor 2; PI3K, phosphoinositide 3-kinase; PKA/C, protein kinase A/C; PKB, protein kinase B, also known as Akt; STAT1-3, signal transducers and activators of transcription 1-3; S6K, ribosomal protein 6 kinase; TLR2, 4, 5, 9, Toll-like receptor 2, 4, 5 and 9; TNFR, tumor necrosis factor receptor; Wnt5, wingless-related integration site member 5:: dishevelled segment polarity protein 1, 2 and 3 (Dvl1/2/3). Lipoproteins (TLR2 ligand), LPS (TLR4 ligand), flagellin (TLR5 ligand), bacterial CpG DNA (TLR9 ligand) and viral double-stranded RNA (TLR3 ligand).

Text mining of the figure suggests these Homo sapiens genes: TLR2, TLR9, TLR5, TLR4, MYD88, FZD1, FZD5, GSK3B, WNT3, DVL1, TNF, CTNNB1, STAT1, STAT3
